Myelocele
Organism: Homo sapiens
Source: DisGeNet, disease

Members (4):
1. ALDH1A2, MTHFR, SOD1, SOD2